GGA3 (golgi associated, gamma adaptin ear containing, ARF binding protein 3)
Homo sapiens, PhosphoSitePlus regulatory sites

Protein type: Adaptor/scaffold; Vesicle
UniProt: Q9NZ52

Modified sites with a known effect (1):
- S368 phosphorylation: QASGPPRsRSSSQAE | function: molecular association, regulation; protein conformation | note: phosphorylation of this residue regulates the association of GGA3 with membranes | PMID 16135791
